MNXR167374: reaction in the MetaNetX namespace

Reaction: octadecanoyl-CoA + a 1-O-(1Z-alkenyl)-sn-glycero-3-phosphoethanolamine = 1-O-(1Z)-alkenyl-2-octadecanoyl-sn-glycero-3-phosphoethanolamine + CoA
Not balanced or not checked.

The same reaction in each source database:
- Rhea 37759: a 1-O-(1Z-alkenyl)-sn-glycero-3-phosphoethanolamine + octadecanoyl-CoA = 1-O-(1Z)-alkenyl-2-octadecanoyl-sn-glycero-3-phosphoethanolamine + CoA
